An enzyme

Reaction
L-serine = D-serine

Reactions in KEGG
L-Serine <=> D-Serine (R00589)

Substrates
L-serine

Products
D-serine

Pathways
Glycine, serine and threonine metabolism (map00260)
D-Amino acid metabolism (map00470)
Metabolic pathways (map01100)

Name of this enzyme: serine racemase
EC 5.1.1.18
Class: Isomerases > Racemases and epimerases > Acting on amino acids and derivatives
Systematic name: serine racemase
Also called: SRR

Comment
A pyridoxal-phosphate protein that is highly selective for L-serine as substrate. D-Serine is found in type-II astrocytes in mammalian brain, where it appears to be an endogenous ligand of the glycine site of N-methyl-D-aspartate (NMDA) receptors [1,2]. The reaction can also occur in the reverse direction but does so more slowly at physiological serine concentrations [4].

Orthologs
serine/alanine racemase (vanT, K18348)
serine racemase (SRR, K12235): human SRR; Arabidopsis SR

History
EC 5.1.1.18 created 2007

References
Wolosker H et al. Serine racemase: a glial enzyme synthesizing D-serine to regulate glutamate-N-methyl-D-aspartate neurotransmission. Proc Natl Acad Sci U S A 96:13409-14 (1999) PMID:10557334
Wolosker H et al. Purification of serine racemase: biosynthesis of the neuromodulator D-serine. Proc Natl Acad Sci U S A 96:721-5 (1999) PMID:9892700
De Miranda J et al. Human serine racemase: moleular cloning, genomic organization and functional analysis. Gene 256:183-8 (2000) PMID:11054547
Foltyn VN et al. Serine racemase modulates intracellular D-serine levels through an alpha,beta-elimination activity. J Biol Chem 280:1754-63 (2005) PMID:15536068
